Schematic representation of the interplay between the IGF1 signaling axis and p53 genome protection pathway
Insulin-like Growth Factor 1 Signaling Axis Meets p53 Genome Protection Pathways. Haim Werner, et al. Front Oncol. 2016;6:159. PMC4917523, F4

Schematic representation of the interplay between the IGF1 signaling axis and p53 genome protection pathway. p53 is activated in response to a broad spectrum of cellular insults and, in its hyperphosphorylated state, it can lead to cell cycle arrest and/or apoptosis. p53 was shown to inhibit transcription of the antiapoptotic genes IGF2 and IGF1R. On the other hand, p53 enhanced expression of the proapoptotic gene IGFBP3. Thus, p53 is capable of regulating the activity of the entire IGF signaling axis by controlling expression and activity of ligands, receptors, and IGFBPs in a coordinated fashion. The abundance and activity of p53 itself was shown to be regulated by IGF1, which induced p53 degradation in an Mdm2-dependent fashion.

Candidate Homo sapiens genes, from OCR of the figure and alias matching: IGFBP3, IGF1, IGF2, MDM2, IGF1R
